MNXR111628: R08047

Reaction: 2 NADH (MNXM10) + 2 H(+) (MNXM1) + 4-amino-2,6-dinitrotoluene (MNXM3497) = 4-amino-2-hydroxylamino-6-nitrotoluene (MNXM5539) + 2 NAD(+) (MNXM8) + H2O (WATER)
Mass and charge balanced.
EC numbers: 1.7.1.-

The same reaction in each source database:
- KEGG R08047: 4-Amino-2,6-dinitrotoluene + 2 NADH + 2 H+ <=> 4-Amino-2-hydroxylamino-6-nitrotoluene + 2 NAD+ + H2O
- ModelSEED rxn07837 (R08047): 2 NADH + 2 H+ + 4-Amino-2,6-dinitrotoluene = H2O + 2 NAD + 4-Amino-2-hydroxylamino-6-nitrotoluene
